Caption: Early biosynthetic pathway of type B trichothecenes in Fusarium species. Green arrows represent the enzymatic reactions of the Tri enzymes, while orange arrows denote non-enzymatic reactions. Minor routes are indicated in dotted green arrows. Interconversion between two bicyclic metabolites is shown by dotted orange arrows. The Tri3 disruptant accumulated higher levels of bicyclic metabolites, isotrichotriol and trichotriol, compared with those of the expected precursor, 15-deCAL. Abbreviations: TDN, trichodiene; 2-HTDN, 2-hydroxytrichodiene; ITDmol, isotrichodermol; ITD, isotrichodermin; 15-deCAL, 15-deacetylcalonectrin; CAL, calonectrin; DHC, 7,8-dihydroxycalonectrin; NIV, nivalenol; DON, deoxynivalenol; 7-HIT, 7-hydroxyisotrichodermin; 7-H-15-deCAL, 7-hydroxy-15-deacetylcalonectrin; 7-HCA, 7-hydroxycalonectrin; 8-HIT, 8-hydroxyisotrichodermin; 8-H-15-deCAL, 8-hydroxy-15-deacetylcalonectrin; 8-HCA, 8-hydroxycalonectrin
Paper: A Role in 15-Deacetylcalonectrin Acetylation in the Non-Enzymatic Cyclization of an Earlier Bicyclic Intermediate in Fusarium Trichothecene Biosynthesis. Yoshiaki Koizumi, et al. Int J Mol Sci. 2024 Apr;25(8). PMC11050026, F1
Pathway figure: Early biosynthetic pathway of type B trichothecenes in Fusarium species
